Organism: Saccharomyces cerevisiae S288C
EC: 2.4.2.-
Location: Cytoplasm
General function: Involved in nucleoside metabolic process
Specific function: May act as a xanthine phosphoribosyltransferase involved in the synthesis of purine nucleotides. Such activity is however unclear in vivo

Reactions:
Xanthine + Phosphoribosyl pyrophosphate => Pyrophosphate + Xanthylic acid

Metabolites:
Pyrophosphate; Xanthine; Xanthylic acid; Phosphoribosyl pyrophosphate; 9H-xanthine

Gene Ontology:
Process: metabolic process; nitrogen compound metabolic process; cellular nitrogen compound metabolic process; nucleobase, nucleoside, nucleotide and nucleic acid metabolic process; nucleobase, nucleoside and nucleotide metabolic process; nucleoside metabolic process

References:
PMID 8641269, PMID 10217799, PMID 14562095, PMID 14562106, PMID 18407956

Protein: Xanthine phosphoribosyltransferase 1 (XPT1, YJR133W, UniProt P47165); also called XPRT